Pathway figure: Schematic model depicting how HMW isoforms regulate bone formation
Paper: Nuclear FGF2 Isoforms Inhibit Bone Marrow Stromal Cell Mineralization through FGF23/FGFR/MAPK In Vitro. Liping Xiao, et al. J Bone Miner Res. ;28(1):35-45. PMC3519956, F6
Automatic matches of the figure's words to Homo sapiens gene names (unchecked): FGF23, FGF2, FGFR1

Caption: A schematic model depicting how HMW isoforms regulate bone formation. HMW isoforms, which have nuclear targeting sequences, trans locate to the nucleus to up regulate FGF23 expression. FGF23 is secreted into the media and activates the tyrosine kinase domain of FGFR on the cell surface, triggering downstream ERK signaling pathway.
